DYNC2H1: pathway-derived functional interactions
Reactome functional interaction network. Organism: Homo sapiens.

DYNC2H1 acts on [activation] GLI1, GLI2, GLI3, SUFU.
DYNC2H1 is acted on by [expression control] SRF.
DYNC2H1 is functionally linked, without direction, to [same complex, shared input] CLUAP1, IFT122, IFT140, IFT172, IFT20, IFT22, IFT25, IFT27, IFT43, IFT46, IFT52, IFT56, IFT57, IFT70B, IFT74, IFT80, IFT81, IFT88, KIF3A, KIF3B, KIF3C, KIFAP3, TRAF3IP1, TTC21B, WDR19, WDR35.
DYNC2H1 is functionally linked, without direction, to [same complex] DYNC2I1, DYNC2I2, DYNC2LI1, DYNLL1, DYNLL2, DYNLRB1, DYNLRB2.
DYNC2H1 is functionally linked, without direction, to [same reaction] FUZ, INTU, MKS1, OFD1, RPGRIP1L.